# The IZUMO Sperm-Egg Fusion Protein 1 (IZUMO1) Family (TC 8.A.55)

Transporter Classification Database family. Class 8: Accessory Factors Involved in Transport; subclass 8.A: Auxiliary transport proteins. 5 transport systems.

8.A.55.1.1  IZUMO sperm-egg fusion protein 1of 350 aas and 2 TMSs (N- and C-termini). Essential sperm cell-surface protein required for fertilization by acting as a ligand for the IZUMO1R/JUNO receptor on the egg. The IZUMO1:IZUMO1R/JUNO interaction is a necessary adhesion event between sperm and egg that is required for fertilization but is not sufficient for cell fusion (Inoue et al. 2013). The ligand-receptor interaction probably does not act as a membrane 'fusogen' (Klinovska et al. 2014).
  Example: IZUMO of Homo sapiens [Animals]
  Protein: IZUMO1 (Q8IYV9) - Izumo sperm-egg fusion protein 1 - Homo sapiens (Human) - 1 TMS - Membrane / Single-pass type I membrane protein
  Structures: 5F4E, 5F4T, 5F4V, 5JK9, 5JKC, 5JKD, 5JKE

8.A.55.1.2  Uncharacterized protein of 352 aas and 1 or 2 TMSs (N- and C-termini).
  Example: UP of Astyanax mexicanus (Blind cave fish) (Astyanax fasciatus mexicanus) [Animals]
  Protein: W5KQV6 - Uncharacterized protein - Astyanax mexicanus (Blind cave fish) - 1 TMS

8.A.55.2.1  IZUMO sperm-egg fusion protein 2 of 221 aas and 1 or 2 TMSs.
  Example: IZUMO2 of Homo sapiens [Animals]
  Protein: IZUMO2 (Q6UXV1) - Izumo sperm-egg fusion protein 2 - Homo sapiens (Human) - 1 TMS - Membrane / Single-pass type I membrane protein

8.A.55.2.2  IZUMO3 of 239 aas and 1 C-terminal TMS.
  Example: IZUMO3 of Homo sapiens [Animals]
  Protein: IZUMO3 (Q5VZ72) - Izumo sperm-egg fusion protein 3 - Homo sapiens (Human) - 1 TMS - Cell membrane / Single-pass type I membrane protein

8.A.55.3.1  IZUMO4 of 232 aas and 1 TMS.
  Example: IZUMO4 of Homo sapiens [Animals]
  Protein: IZUMO4 (Q1ZYL8) - Izumo sperm-egg fusion protein 4 - Homo sapiens (Human) - Secreted